PPARGC1B (PPARG coactivator 1 beta)
Homo sapiens, CollecTRI

Content: signed transcription factor to target gene interactions collected from curated and text-mined resources

Targets with no sign in the literature, counted as activated by default (5):
- UCP2 (uncoupling protein 2): NTNU curated; PMID 19082571
- FABP1 (fatty acid binding protein 1): NTNU curated; PMID 16950764
- TRIB3 (tribbles pseudokinase 3): NTNU curated; PMID 20461355
- SYTL4 (synaptotagmin like 4): NTNU curated; PMID 19082571
- MTTP (microsomal triglyceride transfer protein): NTNU curated; PMID 16950764
